Intracellular cysteine pool supply
Cysteine Depletion, a Key Action to Challenge Cancer Cells to Ferroptotic Cell Death. Boutaina Daher, et al. Front Oncol. 2020;10:723. PMC7221143, F1

Intracellular cysteine pool supply. Extracellular oxidized cystine is imported at the expense of one glutamate molecule via Xc− system composed of two subunits: xCT transporter and the chaperone CD98. This complex xCT is also associated with the stem-like cancer cell marker CD44v. Imported cystine is then reduced to cysteine by cystine reductase (CR) (). Methionine conversion leads to cysteine synthesis via the transsulfuration pathway (). Two important steps in this synthesis are conversion from homocysteine to cystathionine by cystathionine β-synthase (CBS) and synthesis of cysteine from cystathionine by cystathionase (CTH). Degradation of glutathione (GSH) via CHAC1 intracellularly provides cysteine supply (). GSH, either from exogenous sources or exported from cells via Multidrug Resistance Protein 1 exporter (MRP1), is cleaved extracellularly by γ-Glutamyl transferase (GGT) forming γ-Glutamyl-X substrate and Cysteinyl-Glycine. This Cysteinyl-Glycine dipeptide can either be potentially transported via PEPT2 or cleave by dipeptidase releasing cysteine and glycine (). γ-Glutamyl moiety can be complexed to available extracellular cyst(e)ine forming γ-Glutamyl-cysteine. Cysteine supply from GSH is one of the main function of γ-Glutamyl-cycle (). Available extracellular cysteine is then transported via ASCT family members but can also be oxidized and imported via xCT.
